tfec (ZFIN:ZDB-GENE-041210-21)
GO-CAM causal activity model. Organism: Danio rerio.

Annotated activities:
- tfec acts causally upstream of or within hemopoiesis [mutant phenotype: PMID 27402973]
- tfec acts causally upstream of or within hematopoietic stem cell proliferation [mutant phenotype: PMID 27402973]
- tfec acts causally upstream of or within definitive hemopoiesis [mutant phenotype: PMID 27402973]
- tfec acts causally upstream of or within hematopoietic stem cell homeostasis [mutant phenotype: PMID 27402973]